A lipid-related gene of Saccharomyces cerevisiae S288c (LIPID MAPS Proteome Database).

EC Number: 2.7.8.7
Biophysicochemical Properties: Kinetic parameters: KM=1 uM for CoA {ECO:0000269 PubMed:10320345}; KM=1 uM for alpha-aminoadipate reductase PCP fragment {ECO:0000269 PubMed:10320345};
Catalytic Activity: CoA-(4'-phosphopantetheine) + apo-[acyl- carrier-protein] = adenosine 3',5'-bisphosphate + holo-[acyl- carrier-protein].
Function: Catalyzes the transfer of a 4'-phosphopantetheine moiety from coenzyme A to a serine residue of acceptor proteins, such as alpha-aminoadipate reductase. Necessary for alpha-aminoadipate reductase activity. {ECO:0000269 PubMed:10320345}.
Similarity: Belongs to the P-Pant transferase superfamily. AcpS family. {ECO:0000305}.
KEGG pathways: Pantothenate and CoA biosynthesis
BioCyc pathways: lysine biosynthesis
GO function: holo-[acyl-carrier-protein] synthase activity (IDA); magnesium ion binding (IEA)
GO process: lysine biosynthetic process via aminoadipic acid (TAS); macromolecule biosynthetic process (IEA); protein-cofactor linkage (IDA)
GO component: cytoplasm (TAS)
Domains: 4'-phosphopantetheinyl transferase superfamily

Name of this entry: LYS5, Lys5p (Saccharomyces cerevisiae S288c).